DTTP biosynthesis in Alcanivorax borkumensis (strain ATCC 700651 / DSM 11573 / NCIMB 13689 / SK2)

Class: Pyrimidine metabolism

Member: Thymidylate synthase, gene thyA (ABO_2344), UniProt Q0VM06, EC 2.1.1.45
  dUMP + (6R)-5,10-methylene-5,6,7,8-tetrahydrofolate = 7,8-dihydrofolate + dTMP [RHEA:12104]
  Location: Cytoplasm
  Evidence for the pathway: by sequence model
